Reaction catalysed:
- cyclo(L-phenylalanyl-L-leucyl) + 2 O2 = albonoursin + 2 H2O2
Rhea reactions: cyclo(L-phenylalanyl-L-leucyl) + 2 O2 = albonoursin + 2 H2O2 (RHEA:35531)
Cofactors recorded on its proteins: FMN (1)

Swiss-Prot proteins (1 in 1 organisms):
- Streptomyces noursei (Streptomyces albulus): albA (Q8GED9)

This is EC 1.3.3.13, albonoursin synthase.
Other names: cyclic dipeptide oxidase
Class: Oxidoreductases (EC 1.-.-.-) > Acting on the CH-CH group of donors (EC 1.3.-.-) > With oxygen as acceptor (EC 1.3.3.-)
Comments:
- The enzyme can also oxidize several other cyclo dipeptides, the best being cyclo(L-tryptophyl-L-tryptophyl) and cyclo(L-phenylalanyl-L-phenylalanyl).
